Ellagic Acid
Danio rerio, Comparative Toxicogenomics Database, MeSH D004610

Interactions in context:
- Ellagic Acid inhibits the reaction [Trinitrobenzenesulfonic Acid results in increased expression of CYP1A mRNA] (PMID 37001296)
- Ellagic Acid inhibits the reaction [Trinitrobenzenesulfonic Acid results in increased expression of H2BC1 mRNA] (PMID 37001296)
- Ellagic Acid inhibits the reaction [Trinitrobenzenesulfonic Acid results in increased expression of IRGF1 mRNA] (PMID 37001296)
- Ellagic Acid inhibits the reaction [Trinitrobenzenesulfonic Acid results in increased expression of KLF4 mRNA] (PMID 37001296)
- Ellagic Acid inhibits the reaction [Trinitrobenzenesulfonic Acid results in increased expression of KYAT3.2 mRNA] (PMID 37001296)
- Ellagic Acid inhibits the reaction [Trinitrobenzenesulfonic Acid results in increased expression of OPN1LW1 mRNA] (PMID 37001296)
- Ellagic Acid inhibits the reaction [Trinitrobenzenesulfonic Acid results in increased expression of PLEK2 mRNA] (PMID 37001296)
- Ellagic Acid inhibits the reaction [Trinitrobenzenesulfonic Acid results in increased expression of UGT5A1 mRNA] (PMID 37001296)

Effects on cell and tissue processes:
- Ellagic Acid inhibits the reaction [Trinitrobenzenesulfonic Acid results in increased inflammatory response], in Embryo, Nonmammalian, Intestines (PMID 37001296)
- Ellagic Acid affects the reaction [[Trinitrobenzenesulfonic Acid affects lipid metabolic process] which affects the abundance of Phosphatidylcholines], in Embryo, Nonmammalian (PMID 37001296)
- Ellagic Acid affects the reaction [[Trinitrobenzenesulfonic Acid affects lipid metabolic process] which affects the abundance of Triglycerides], in Embryo, Nonmammalian (PMID 37001296)
- Ellagic Acid inhibits the reaction [Trinitrobenzenesulfonic Acid results in increased neutrophil migration], in Embryo, Nonmammalian, Tail (PMID 37001296)
